EGFR downregulation

Organism: Homo sapiens
Source: Reactome R-HSA-182971; GO: negative regulation of epidermal growth factor receptor signaling pathway (GO:0042059)

Part of: Signaling by EGFR

Regulation of receptor tyrosine kinase (RTK) activity is implicated in the control of almost all cellular functions. One of the best understood RTKs is epidermal growth factor receptor (EGFR). Growth factors can bind to EGFR and activate it to initiate signalling cascades within the cell. EGFRs can also be recruited to clathrin-coated pits which can be internalised into endocytic vesicles. From here, EGFRs can either be recycled back to the plasma membrane or directed to lysosomes for destruction.This provides a mechanism by which EGFR signalling is negatively regulated and controls the strength and duration of EGFR-induced signals. It also prevents EGFR hyperactivation as commonly seen in tumorigenesis.
The proto-oncogene Cbl can negatively regulate EGFR signalling. The Cbl family of RING-type ubiquitin ligases are able to poly-ubiquitinate EGFR, an essential step in EGFR degradation. All Cbl proteins have a unique domain that recognises phosphorylated tyrosine residues on activated EGFRs. They also direct the ubiquitination and degradation of activated EGFRs by recruiting ubiquitin-conjugation enzymes. Cbl proteins function by specifically targeting activated EGFRs and mediating their down-regulation, thus providing a means by which signaling processes can be negatively regulated.
Cbl also promotes receptor internalization via it's interaction with an adaptor protein, CIN85 (Cbl-interacting protein of 85kDa). CIN85 binds to Cbl via it's SH3 domain and is enhanced by the EGFR-induced tyrosine phosphorylation of Cbl. The proline-rich region of CIN85 interacts with endophilins which are regulatory components of clathrin-coated vesicles (CCVs). Endophilins bind to membranes and induce membrane curvature, in conjunction with other proteins involved in CCV formation. The rapid recruitment of endophilin to the activated receptor complex by CIN85 is the mechanism which controls receptor internalization.
Evidence (PubMed): 11283727, 14641021, 15021893

Steps, following the curated links (steps without a link are placed after those that make their inputs):

Step 1. CBL binds to GRB2
CBL binds multiple signalling proteins including GRB2. The CBL:GRB2 complex translocates to the plasma membrane where it can bind to GRB2-specific docking sites on the EGF receptor.
Equation: CBL + GRB2-1 → CBL:GRB2
Compartment: cytosol
Where:
  CBL:GRB2 = complex of CBL, GRB2-1
Evidence (PubMed): 8621719
Next: step 2
Leads on, in another pathway, to: Phosphorylated SHC1 recruits GRB2:GAB2 (in Interleukin receptor SHC signaling)

Step 2. Localization of CBL:GRB2 to the membrane
Upon EGF stimulation and consequent EGFR phosphorylation, GRB2 binds phosphorylated tyrosines
Equation: 2 CBL:GRB2 [cytosol] + EGF-like ligands:p-6Y EGFR dimer [plasma membrane] → EGF-like ligands:p-6Y-EGFR:CBL:GRB2 [plasma membrane]
Where:
  EGF-like ligands:p-6Y EGFR dimer = complex of 2 EGF-like ligands, 2 p-6Y-EGFR
  EGF-like ligands = any of EGF, TGFA(40-89), AREG(101-187), EPGN(23-154), BTC(32-111), EREG(63-108), HBEGF(63-148)
  p-6Y-EGFR: with O4'-phospho-L-tyrosine at 1016, O4'-phospho-L-tyrosine at 1069, O4'-phospho-L-tyrosine at 1092, O4'-phospho-L-tyrosine at 1110, O4'-phospho-L-tyrosine at 1172, O4'-phospho-L-tyrosine at 1197
  EGF-like ligands:p-6Y-EGFR:CBL:GRB2 = complex of 2 CBL:GRB2, EGF-like ligands:p-6Y EGFR dimer
Evidence (PubMed): 11823423
Follows, from another pathway: EGFR autophosphorylation (in Signaling by EGFR); Phosphorylation of EGFR by SRC kinase (in Signaling by EGFR)
Next: step 3

Step 3. Phosphorylation of CBL (EGFR:GRB2:CBL)
EGF (and indeed FGF, PDGF and NGF) stimulation results in CBL phosphorylation on Tyr-371. Phosphorylation is necessary for CBL to exhibit ubiquitin ligase activity.
Equation: EGF-like ligands:p-6Y-EGFR:CBL:GRB2 [plasma membrane] + 2 ATP [cytosol] → 2 ADP [cytosol] + EGF-like ligands:p-6Y-EGFR:p-Y371-CBL:GRB2 [plasma membrane]
Enzyme or catalyst: EGF-like ligands:p-6Y-EGFR:CBL:GRB2 [plasma membrane], protein tyrosine kinase activity (active unit: EGFR) (EC 2.7.10.2)
Where:
  EGF-like ligands:p-6Y-EGFR:p-Y371-CBL:GRB2 = complex of 2 GRB2-1, 2 EGF-like ligands, 2 p-6Y-EGFR, 2 p-Y371-CBL
  p-Y371-CBL: with O4'-phospho-L-tyrosine at 371
Evidence (PubMed): 7657591, 15117950
Next: step 11, step 4

Step 4. Assembly of EGFR complex in clathrin-coated vesicles
CBL-CIN85-Endophilin complex mediates ligand-induced down-regulation of the EGF receptor. The BAR domain of endophilin induces membrane curvature. The three SH3 domains of CIN85 bind to atypical proline-arginine motifs (PxxxPR) present in the carboxyl termini of CBL and CBL-b. In this way, CIN85 clusters CBL molecules, which is crucial for efficient EGFR endocytosis and degradation (Soubeyran et al. 2002).
Equation: CIN85:endophilin [cytosol] + EGF-like ligands:p-6Y-EGFR:p-Y371-CBL:GRB2 [plasma membrane] → EGF-like ligands:p-6Y-EGFR:p-Y371-CBL:GRB2:CIN85:Endophilin [plasma membrane]
Where:
  CIN85:endophilin = complex of SH3KBP1 tetramer, SH3GLs
  SH3KBP1 tetramer = complex of 4 SH3KBP1
  SH3GLs = any of SH3GL2 dimer, SH3GL1 dimer, SH3GL3 dimer
  SH3GL2 dimer = complex of 2 SH3GL2
  SH3GL1 dimer = complex of 2 SH3GL1
  SH3GL3 dimer = complex of 2 SH3GL3
  EGF-like ligands:p-6Y-EGFR:p-Y371-CBL:GRB2:CIN85:Endophilin = complex of CIN85:endophilin, 2 GRB2-1, 2 EGF-like ligands, 2 p-6Y-EGFR, 2 p-Y371-CBL
Evidence (PubMed): 11894095
Next: step 8, step 5

Step 5. Beta-Pix pushes CIN85 away from CBL
High concentrations of active CDC42 (bound to GTP) and Beta-Pix may promote the binding of Beta-Pix to CBL, pushing out the usually preferred binding partner CIN85 (SH3KBP1) from the CBL complex. This competitive mechanism could block the CIN85-imposed clustering phenomenon on CBL that is required for tighter binding (Schmidt et al. 2006).
Equation: 2 Beta-Pix:CDC42:GTP [cytosol] + EGF-like ligands:p-6Y-EGFR:p-Y371-CBL:GRB2:CIN85:Endophilin [plasma membrane] → EGF:p-6Y-EGFR:CBL:Beta-Pix:CDC42:GTP:CIN85 [plasma membrane]
Where:
  Beta-Pix:CDC42:GTP = complex of CDC42-GTP, ARHGEF7
  CDC42-GTP = complex of GTP, CDC42
  EGF:p-6Y-EGFR:CBL:Beta-Pix:CDC42:GTP:CIN85 = complex of 2 Beta-Pix:CDC42:GTP, EGF-like ligands:p-6Y-EGFR:p-Y371-CBL:GRB2:CIN85:Endophilin
Evidence (PubMed): 16407834
Next: step 6

Step 6. CIN85 dissociates from EGF:p-6Y-EGFR:CBL:Beta-Pix:CDC42:GTP:CIN85
High concentrations of active CDC42 (bound to GTP) and Beta-Pix may promote the binding of Beta-Pix to CBL, pushing out the usually preferred binding partner CIN85 (SH3KBP1) from the CBL complex. This competitive mechanism could block the CIN85-imposed clustering phenomenon on CBL that is required for tighter binding (Schmidt et al. 2006).
Equation: EGF:p-6Y-EGFR:CBL:Beta-Pix:CDC42:GTP:CIN85 [plasma membrane] → CIN85:endophilin [cytosol] + EGF:p-6Y-EGFR:CBL:Beta-Pix:CDC42:GTP [plasma membrane]
Where:
  EGF:p-6Y-EGFR:CBL:Beta-Pix:CDC42:GTP = complex of 2 Beta-Pix:CDC42:GTP, EGF-like ligands:p-6Y-EGFR:p-Y371-CBL:GRB2
Evidence (PubMed): 16407834
Next: step 7

Step 7. CBL escapes CDC42-mediated inhibition by down-regulating the adaptor molecule Beta-Pix
Beta-Pix (Cool-1) associates with CBL, which appears to be a critical step in CDC42-mediated inhibition of EGFR ubiquitylation and downregulation. The SH3 domain of Beta-Pix specifically interacts with a proline-arginine motif (PxxxPR) present within CBL, which mediates ubiquitylation and subsequent degradation of Beta-Pix.
Equation: EGF:p-6Y-EGFR:CBL:Beta-Pix:CDC42:GTP [plasma membrane] + 2 ubiquitin [cytosol] → EGF-like ligands:p-6Y-EGFR:CBL:GRB2 [plasma membrane] + 2 Ub-Beta-Pix:CDC42:GTP [cytosol]
Enzyme or catalyst: EGF:p-6Y-EGFR:CBL:Beta-Pix:CDC42:GTP [plasma membrane], ubiquitin-protein transferase activity (active unit: p-Y371-CBL) (EC 6.3.2.19)
Where:
  ubiquitin = any of RPS27A(1-76), UBA52(1-76), UBB(1-76), UBB(77-152), UBB(153-228), UBC(1-76), UBC(77-152), UBC(153-228), UBC(229-304), UBC(305-380), UBC(381-456), UBC(457-532), UBC(533-608), UBC(609-684)
  Ub-Beta-Pix:CDC42:GTP = complex of CDC42-GTP, ARHGEF7, ubiquitin
Evidence (PubMed): 16407834
Next: step 3

Step 8. EGFR binds EPS15, EPN1, EPS15L1
EH-containing proteins such as EPS15, EPN1 and EPS15L1 are required for the endocytosis of ligand-activated EGFR (Confalonieri et al, 2000; Huang et al, 2004; reviewed in van Bergen en Henegouwen, 2009). EPS15 and EPN1 bind components of the clathrin coated pit through DPF motifs and likely bind to EGFR through the ubiquitin interacting motifs (UIMs). In this way EH proteins may help cluster activated EGFR into nascent clathrin-coated pits (Kazazic et al, 2009; Benmerah et al, 2000; reviewed in van Bergen en Henegouwen, 2009). Note, however, that EH-containing proteins are also involved in the clathrin-independent endocytosis of EGFR (Sigismund et al, 2005)
Equation: EPS15:HGS:STAM [cytosol] + EPN1 [plasma membrane] + PIP2 [plasma membrane] + EGF-like ligands:p-6Y-EGFR:p-Y371-CBL:GRB2:CIN85:Endophilin [plasma membrane] + EPS15L1 [plasma membrane] → EGF-like ligands:p-6Y-EGFR:p-Y371-CBL:GRB2:CIN85:Endophilin:EPN1:EPS15L1:EPS15:HGS:STAM [plasma membrane]
Where:
  EPS15:HGS:STAM = complex of HGS, STAM, Eps15
  STAM = any of STAM, STAM2
  PIP2 = 1-phosphatidyl-1D-myo-inositol 4,5-bisphosphate(5-)
  EGF-like ligands:p-6Y-EGFR:p-Y371-CBL:GRB2:CIN85:Endophilin:EPN1:EPS15L1:EPS15:HGS:STAM = complex of EPS15:HGS:STAM, EPN1, PIP2, EGF-like ligands:p-6Y-EGFR:p-Y371-CBL:GRB2:CIN85:Endophilin, EPS15L1
Evidence (PubMed): 15701692, 19054389, 10953014, 14985334, 19814798, 10652316
Next: step 9

Step 9. EGFR phosphorylates EPS15
EPS15 is phosphorylated at Y849 by activated EGFR (Confalonieri et al, 2000). While the roles of phosphorylation and ubiquitination in EGFR endocytosis are unclear, emerging evidence suggests that EPS15 phosphorylation may target the activated EGFR complex for endocytosis through a clathrin-mediated route, while dephosphorylation at Y849 may direct the receptor complex into a clathrin-independent route (Confalonieri et al, 2002; de Melker et al, 2004; Li et al, 2015; reviewed in van Bergen en Henegouwen, 2009).
Equation: EGF-like ligands:p-6Y-EGFR:p-Y371-CBL:GRB2:CIN85:Endophilin:EPN1:EPS15L1:EPS15:HGS:STAM [plasma membrane] + ATP [cytosol] → EGF-like ligands:p-6Y-EGFR:p-Y371-CBL:GRB2:CIN85:Endophilin:EPN1:EPS15L1:p-EPS15:HGS:STAM [plasma membrane] + ADP [cytosol]
Enzyme or catalyst: EGF-like ligands:p-6Y-EGFR:p-Y371-CBL:GRB2:CIN85:Endophilin:EPN1:EPS15L1:EPS15:HGS:STAM [plasma membrane], protein tyrosine kinase activity (active unit: EGFR) (EC 2.7.10.2)
Where:
  EGF-like ligands:p-6Y-EGFR:p-Y371-CBL:GRB2:CIN85:Endophilin:EPN1:EPS15L1:p-EPS15:HGS:STAM = complex of EPN1, PIP2, EGF-like ligands:p-6Y-EGFR:p-Y371-CBL:GRB2:CIN85:Endophilin, EPS15L1, p-Eps15:HGS:STAM
  p-Eps15:HGS:STAM = complex of HGS, p-Y849 EPS15, STAM
  p-Y849 EPS15: with O4'-phospho-L-tyrosine at 849
Evidence (PubMed): 15465819, 25263444, 10953014, 19814798
Next: step 10

Step 10. PTPN3 dephosphorylates EPS15
While the roles of EGFR and EPS15 phosphorylation and ubiquitination are not completely clear, recent evidence supports the idea that EGFR-mediated phosphorylation of EPS15 promotes the clustering of the activated receptor into clathrin-coated pits, while the dephosphorylated EPS15 targets EGFR for endocytosis through a caveolin-and lipid raft-dependent route (reviewed in van Bergen en Henegouwen, 2009). Consistent with this, overexpression of the phosphatase PTPN3, which dephosphorylates EPS15 in vitro and in vivo, promotes the internalization of EGFR into caveolin-enriched structures and targets it for lysosomal degradation (Li et al, 2015).
Equation: EGF-like ligands:p-6Y-EGFR:p-Y371-CBL:GRB2:CIN85:Endophilin:EPN1:EPS15L1:p-EPS15:HGS:STAM [plasma membrane] + H2O [cytosol] → EGF-like ligands:p-6Y-EGFR:p-Y371-CBL:GRB2:CIN85:Endophilin:EPN1:EPS15L1:EPS15:HGS:STAM [plasma membrane] + Pi [cytosol]
Enzyme or catalyst: PTPN3 [plasma membrane], protein tyrosine phosphatase activity (EC 3.1.3.48)
Evidence (PubMed): 25263444, 19814798

Step 11. Ubiquitination of stimulated EGFR (CBL:GRB2)
CBL down-regulates receptor tyrosine kinases by conjugating ubiquitin to them. This leads to receptor internalization and degradation. The ubiquitin protein ligase activity of CBL (abbreviated as E3 activity) is mediated by its RING finger domain. Receptor-type tyrosine-protein phosphatase kappa (PTPRK/RPTPk/DEP1) dephosphorylates EGFR, thereby inhibiting receptor ubiquitylation (Ub) by c-CBL, which decelerates the rate of receptor internalization and diminishes MAPK signals generated at the membrane and in endosomes. PTPRK disrupts physical association of ubiquitin ligase complex with EGFR and impairs its internalization (Tarcic et al. 2009, Xu et al. 2005).
Equation: EGF-like ligands:p-6Y-EGFR:p-Y371-CBL:GRB2 [plasma membrane] + 2 ubiquitin [cytosol] → EGF:Phospho-EGFR (Y1069) dimer Ubiquitinated:Phospho-CBL:GRB2 [plasma membrane]
Enzyme or catalyst: EGF-like ligands:p-6Y-EGFR:p-Y371-CBL:GRB2 [plasma membrane], ubiquitin protein ligase activity (active unit: p-Y371-CBL) (EC 2.3.2.-)
Inhibitors (-): PTPRK [plasma membrane]
Where:
  EGF:Phospho-EGFR (Y1069) dimer Ubiquitinated:Phospho-CBL:GRB2 = complex of 2 EGF-like ligands, 2 p-Y371-CBL:GRB2, 2 p-6Y-EGFR, 2 ubiquitin
  p-Y371-CBL:GRB2 = complex of p-Y371-CBL, GRB2-1
Evidence (PubMed): 10514377, 15021893

Step 12. Binding of CBL to EGFR
Phosphorylation at tyrosine Y1069 (i.e. Y1045 in the mature protein) of EGFR creates a major docking site for E3 ubiquitin-protein ligase, CBL (Casitas B-lineage lymphoma proto- oncogene) and is required to sort the EGFR to lysosomes for degradation. The E3 ligase CBL plays a crucial role in these events as it dually participates in early events of internalization via a CIN85-endophilin dependent mechanism and endocytic sorting by mediating multiple monoubiquitylation of the receptor.
Equation: 2 CBL [cytosol] + EGF-like ligands:p-6Y EGFR dimer [plasma membrane] → EGF-like ligands:p-6Y-EGFR:CBL [plasma membrane]
Where:
  EGF-like ligands:p-6Y-EGFR:CBL = complex of 2 CBL, EGF-like ligands:p-6Y EGFR dimer
Evidence (PubMed): 15475003
Follows, from another pathway: EGFR autophosphorylation (in Signaling by EGFR); Phosphorylation of EGFR by SRC kinase (in Signaling by EGFR)
Next: step 13

Step 13. Phosphorylation of CBL (EGFR:CBL)
EGF (and indeed FGF, PDGF and NGF) stimulation results in CBL phosphorylation on Tyr-371. Phosphorylation is necessary for CBL to exhibit ubiquitin ligase activity.
Equation: EGF-like ligands:p-6Y-EGFR:CBL [plasma membrane] + 2 ATP [cytosol] → 2 ADP [cytosol] + EGF-like ligands:p-6Y-EGFR:p-Y371-CBL [plasma membrane]
Enzyme or catalyst: EGF-like ligands:p-6Y-EGFR:CBL [plasma membrane], protein tyrosine kinase activity (active unit: EGFR) (EC 2.7.10.2)
Where:
  EGF-like ligands:p-6Y-EGFR:p-Y371-CBL = complex of 2 p-Y371-CBL, 2 EGF-like ligands, 2 p-6Y-EGFR
Evidence (PubMed): 7657591, 15117950
Next: step 14, step 17, step 18

Step 14. EGFR non-clathrin mediated endocytosis
At higher concentrations of ligand, a substantial fraction of the receptor (>50%) is endocytosed through a clathrin independent, lipid-raft-dependent route as the receptor becomes Y1069 (i.e. Y1045 in the mature protein) phosphorylated and ubiquitnated. Eps15 and Epsin are found in caveolae. Eps15 and Epsin are immunoprecipated with the EGF receptor. Non-clathrin internalization of ubiquitinated EGFR depends on its interaction with proteins harbouring the UIM Ub-interacting motif, as shown through the ablation of three Ub-interacting motif-containing proteins, Eps15, Eps15R and Epsin.
Equation: EPS15:HGS:STAM [cytosol] + EPN1 [plasma membrane] + CIN85:endophilin [cytosol] + EGF-like ligands:p-6Y-EGFR:p-Y371-CBL [plasma membrane] + EPS15L1 [plasma membrane] → EGF-like ligands:p-6Y-EGFR:p-Y371-CBL:CIN85:Endophilin:Epsin:Eps15L1:Eps15 [plasma membrane]
Where:
  EGF-like ligands:p-6Y-EGFR:p-Y371-CBL:CIN85:Endophilin:Epsin:Eps15L1:Eps15 = complex of EPS15:HGS:STAM, EPN1, CIN85:endophilin, EPS15L1, EGF-like ligands:p-6Y-EGFR:p-Y371-CBL
Evidence (PubMed): 15701692, 12072436
Next: step 15, step 16

Step 15. CBL-mediated ubiquitination of CIN85
The adaptor protein CIN85 is monoubiquitinated by CBL after EGF stimulation. Monoubiquitination is thought to regulate receptor internalization and endosomal sorting.
Equation: EGF-like ligands:p-6Y-EGFR:p-Y371-CBL:CIN85:Endophilin:Epsin:Eps15L1:Eps15 [plasma membrane] + ubiquitin [cytosol] → EGF-like ligands:p-6Y-EGFR:p-Y371-CBL:Ub-CIN85:Endophilin:Epsin:Eps15L1:Eps15 [plasma membrane]
Enzyme or catalyst: EGF-like ligands:p-6Y-EGFR:p-Y371-CBL:CIN85:Endophilin:Epsin:Eps15L1:Eps15 [plasma membrane], ubiquitin-protein transferase activity (active unit: CBL) (EC 6.3.2.19)
Where:
  EGF-like ligands:p-6Y-EGFR:p-Y371-CBL:Ub-CIN85:Endophilin:Epsin:Eps15L1:Eps15 = complex of EPS15:HGS:STAM, EPN1, 2 EGF-like ligands, EPS15L1, 2 p-6Y-EGFR, Ub-CIN85:endophilin, 2 p-Y371-CBL
  Ub-CIN85:endophilin = complex of Ub-CIN85, SH3GLs
  Ub-CIN85 = complex of 4 Ub-SH3KBP1
  Ub-SH3KBP1: with ubiquitinylated lysine
Evidence (PubMed): 12218189

Step 16. Sprouty sequesters CBL away from active EGFR
Sprouty can constitutively interact with two SH3 domains of CIN85 whereas the third SH3 domain of CIN85 can still associate with CBL on cell activation with EGF. This allows Sprouty to block CIN85-mediated clustering of CBL molecules, stablization of CBL-EGFR interactions and efficient ubiquitination and down-regulation of EGFR.
Equation: EGF-like ligands:p-6Y-EGFR:p-Y371-CBL:CIN85:Endophilin:Epsin:Eps15L1:Eps15 + SPRY1/2 → EGF-like ligands:p-6Y-EGFR:p-Y371-CBL:CIN85:SPRY1/2:Endophilin:Epsin:Eps15L1:EPS15
Compartment: plasma membrane
Where:
  SPRY1/2 = any of SPRY1, SPRY2
  EGF-like ligands:p-6Y-EGFR:p-Y371-CBL:CIN85:SPRY1/2:Endophilin:Epsin:Eps15L1:EPS15 = complex of EGF-like ligands:p-6Y-EGFR:p-Y371-CBL:CIN85:Endophilin:Epsin:Eps15L1:Eps15, SPRY1/2
Evidence (PubMed): 15962011

Step 17. Ubiquitination of stimulated EGFR (CBL)
CBL down-regulates receptor tyrosine kinases by conjugating ubiquitin to them. This leads to receptor internalization and degradation. The ubiquitin protein ligase activity of CBL (abbreviated as E3 activity) is mediated by its RING finger domain. Receptor-type tyrosine-protein phosphatase kappa (PTPRK/RPTPk/DEP1) dephosphorylates EGFR, thereby inhibiting receptor ubiquitylation (Ub) by c-CBL, which decelerates the rate of receptor internalization and diminishes MAPK signals generated at the membrane and in endosomes. PTPRK disrupts physical association of ubiquitin ligase complex with EGFR and impairs its internalization (Tarcic et al. 2009, Xu et al. 2005).
Equation: EGF-like ligands:p-6Y-EGFR:p-Y371-CBL [plasma membrane] + 2 ubiquitin [cytosol] → EGF-like ligands:Ub-p-6Y-EGFR:p-Y371-CBL [plasma membrane]
Enzyme or catalyst: EGF-like ligands:p-6Y-EGFR:p-Y371-CBL [plasma membrane], ubiquitin-protein transferase activity (active unit: p-Y371-CBL) (EC 6.3.2.19)
Where:
  EGF-like ligands:Ub-p-6Y-EGFR:p-Y371-CBL = complex of 2 p-Y371-CBL, 2 EGF-like ligands, 2 p-6Y-EGFR, 2 ubiquitin
Evidence (PubMed): 10514377, 15021893

Step 18. CBL binds and ubiquitinates phosphorylated Sprouty
Sprouty is ubiquitinated by CBL in an EGF-dependent manner. EGF stimulation induces the tyrosine phosphorylation of Sprouty, which in turn enhances the interaction of Sprouty with CBL.The CBL-mediated ubiquitination of Sprouty targets the protein for degradation by the 26S proteosome.
Equation: SPRY1/2 [cytosol] + EGF-like ligands:p-6Y-EGFR:p-Y371-CBL [plasma membrane] + ubiquitin [cytosol] → EGF-like ligands:p-6Y-EGFR:CBL:Ub-p-Y53/55-SPRY1/2 [plasma membrane]
Enzyme or catalyst: EGF-like ligands:p-6Y-EGFR:p-Y371-CBL [plasma membrane], ubiquitin-protein transferase activity (active unit: p-Y371-CBL) (EC 6.3.2.19)
Where:
  EGF-like ligands:p-6Y-EGFR:CBL:Ub-p-Y53/55-SPRY1/2 = complex of Ub-p-Y53/55-SPRY1/2, EGF-like ligands:p-6Y-EGFR:CBL
  Ub-p-Y53/55-SPRY1/2 = complex of Phospho-Sprouty, ubiquitin
  Phospho-Sprouty = any of p-Y53-SPRY1, p-Y55-SPRY2
  p-Y53-SPRY1: with O4'-phospho-L-tyrosine at 53
  p-Y55-SPRY2: with O4'-phospho-L-tyrosine at 55
Evidence (PubMed): 12593796

Step 19. PTPN12 dephosphorylates EGFR at Y1172 (Y1148)
PTPN12 protein tyrosine phosphatase dephosphorylates activated EGFR at tyrosine residue Y1148 (Y1148 corresponds to Y1172 in the nascent EGFR sequence which includes the 24 amino acid long signal peptide at the N-terminus). PTPN12-mediated dephosphorylation of activated EGFR inhibits SHC1 recruitment to the p-Y1148 (i.e. p-Y1172) docking site, thus attenuating downstream RAS activation (Sun et al. 2011). The recruitment of SHC1 to p-Y1148 (i.e. Y1172) of EGFR is mediated by the N-terminal phosphotyrosine interaction domain (PID) of SHC1 (Batzer et al. 1995, Songyang et al. 1995).
Equation: EGF:p-6Y-EGFR dimer [plasma membrane] + 2 H2O [cytosol] → 2 Pi [cytosol] + EGF:p-EGFR dimer dephosphorylated at Y1172 (Y1148) [plasma membrane]
Enzyme or catalyst: PTPN12 [cytosol], protein tyrosine phosphatase activity (active unit: PTPN12) (EC 3.1.3.48)
Where:
  EGF:p-6Y-EGFR dimer = complex of 2 EGF:Phospho-EGFR
  EGF:Phospho-EGFR = complex of p-6Y-EGFR, EGF
  EGF:p-EGFR dimer dephosphorylated at Y1172 (Y1148) = complex of 2 EGF:p-Y992,Y1045,Y1068,Y1086,Y1173-EGFR
  EGF:p-Y992,Y1045,Y1068,Y1086,Y1173-EGFR = complex of EGF, p-Y992,Y1045,Y1068,Y1086,Y1173-EGFR
  p-Y992,Y1045,Y1068,Y1086,Y1173-EGFR: with O4'-phospho-L-tyrosine at 1016, O4'-phospho-L-tyrosine at 1069, O4'-phospho-L-tyrosine at 1092, O4'-phospho-L-tyrosine at 1110, O4'-phospho-L-tyrosine at 1197
Evidence (PubMed): 7542744, 21376233, 7541030

Step 20. Sprouty lures CBL away from EGFR
The NEYTEG motif is very similar to the CBL binding motif around Tyr-1045 in EGFR. Tyrosine-phosphorylated Sprouty (hSpry) binds to CBL, which then cannot ubiquitinate EGFR. Sprouty acts as a decoy to lure CBL away from EGFR and targets it for degradation.
Equation: CBL + p-Y55-SPRY2 → CBL:SPRY1/2
Compartment: cytosol
Where:
  CBL:SPRY1/2 = complex of SPRY1/2, CBL
Evidence (PubMed): 12593795, 12234920

Step 21. CBL ubiquitinates Sprouty
Sprouty is ubiquitinated by CBL in an EGF-dependent manner. EGF stimulation induces the tyrosine phosphorylation of Sprouty, which in turn enhances the interaction of Sprouty with CBL. The CBL-mediated ubiquitination of Sprouty targets the protein for degradation by the 26S proteasome.
Equation: EGF:Phospho-EGFR dimer:CBL:Phospho-Sprouty [plasma membrane] + ubiquitin [cytosol] → EGF-like ligands:p-6Y-EGFR:CBL:Ub-p-Y53/55-SPRY1/2 [plasma membrane]
Enzyme or catalyst: EGF:Phospho-EGFR dimer:CBL:Phospho-Sprouty [plasma membrane], ubiquitin-protein transferase activity (EC 6.3.2.19)
Where:
  EGF:Phospho-EGFR dimer:CBL:Phospho-Sprouty = complex of EGF-like ligands:p-6Y-EGFR:CBL, Phospho-Sprouty
Evidence (PubMed): 12593796

Step 22. CDC42:GTP binds CBL:Beta-Pix
Activated CDC42 binds to Beta-Pix (p85Cool-1), a protein that directly associates with CBL. This inhibits the binding of CBL to the EGF receptor and thus prevents CBL from catalyzing receptor ubiquitination.
Equation: Beta-Pix:CDC42:GTP + CBL → CBL:Beta-Pix:CDC42:GTP
Compartment: cytosol
Where:
  CBL:Beta-Pix:CDC42:GTP = complex of Beta-Pix:CDC42:GTP, CBL
Evidence (PubMed): 14505571

Members (31): AREG, ARHGEF7, BTC, CBL, CDC42, EGF, EGFR, EPGN, EPN1, EPS15, EPS15L1, EREG, GRB2, HBEGF, HGS, PTPN12, PTPN3, PTPRK, RPS27A, SH3GL1, SH3GL2, SH3GL3, SH3KBP1, SPRY1, SPRY2, STAM, STAM2, TGFA, UBA52, UBB, UBC